Main function of CBXs family proteins
Epigenetic regulatory protein chromobox family regulates multiple signalling pathways and mechanisms in cancer. Weiyu Su, et al. Clin Epigenetics. 2025;17(NA). PMC11907984, F2

The main function of CBXs family proteins. (A) CBX 2/4/6/7/8, integral components of the canonical Polycomb Repressive Complex 1 (cPRC1), collaborate with Polyhomeotic proteins (PHC1/2/3) and SCM proteins (SCML1/2 or SCMH1) to form a complex around the catalytic core composed of RING1A/B and Polycomb group RING finger proteins (PCGF2/4). These CBX proteins serve as histone methylation readers, specifically recognizing the methylation of histone H3 at lysine K27 (H3K27me3) mark catalysed by Polycomb repressive complex 2 (PRC2), which mainly contains four core subunits: enhancer of zeste homolog 1/2 (EZH1/2), embryonic ectoderm development (EED), suppressor of zeste 12 (SUZ12), and retinoblastoma protein-associated proteins 46/48 (RBAP46/48). The H3K24/K36 demethylase KDM2B directs cPRC1 to genomic loci pre-marked by PRC2. Within this complex, the RING proteins catalyse the ubiquitination of histone H2A at lysine 119 (H2AK119ub1), leading to chromatin compaction, transcriptional repression, and the downregulation of target gene expression. This mechanism is recognized as the classical PRC1-dependent pathway. (B) HP1 contains the amino terminal chromatin domain (CD) and the carboxyl-terminal chromatin shadow domain (CSD), which are connected by a hinge domain (H) that imparts nucleic acid binding activity. CD acts as a “reader” and is responsible for recognizing the methylated histone H3 at lysine K9 (H3K9me2/3) and interacting with the methylated histone tail-specific CHD, and the higher the H3K9me2/H3K9me3 level, The affinity between HP1 and methylated histone tail CHD was stronger. CSD contains homologous and heterodimer domains, and is mainly responsible for forming a dimerization interface for recruiting specific ligands, recruiting SUV39H1 (an inhibitor of H3K9 methyltransferase) to methylate neighbouring nucleosomes, creating new binding sites for other HP1s to form a positive feedback loop, leading to the formation of inhibitory H3K9me3 markers along specific chromosome regions, with a large number of proteins recruited and inserted into genes that cannot be transcribed, thus inducing heterochromatin formation and spread, resulting in chromatin structure compression and gene silencing

Candidate Homo sapiens genes, from OCR of the figure and alias matching: ME3, CBX4, CBX6, CBX2, PCGF2, CBX1, SUV39H1
